# HECW2
Type: protein
Organism: Homo sapiens
Identifier: Q9P2P5
Protein name: E3 ubiquitin-protein ligase HECW2

Curated causal relations that act on it:
1. Ub:E2 (complex: E2 conjugating enzyme, Ubiquitin) up-regulates the activity of HECW2 by ubiquitination.
  Evidence (PMID 34199813; Homo sapiens): The ubiquitination process is mediated sequentially by three classes of enzymes consisting of a Ub-activating enzyme E1, a Ub-conjugating enzyme E2, and a Ub ligase E3. Ub is first activated by E1 in an adenosine 5′-triphosphate (ATP)-dependent manner t